References for The alpha-Helical Barrel, Cation-selective Pore (HBCP) Family (TC 1.D.158)

R, S.K., N. Puthumadathil, A.H. Shaji, K. Santhosh Kumar, G. Mohan, and K.R. Mahendran. (2020). Designed α-helical barrels for charge-selective peptide translocation. Chem Sci 12: 639-649.
Scott, A.J., A. Niitsu, H.T. Kratochvil, E.J.M. Lang, J.T. Sengel, W.M. Dawson, K.R. Mahendran, M. Mravic, A.R. Thomson, R.L. Brady, L. Liu, A.J. Mulholland, H. Bayley, W.F. DeGrado, M.I. Wallace, and D.N. Woolfson. (2021). Constructing ion channels from water-soluble α-helical barrels. Nat Chem. [Epub: Ahead of Print]